NME3 (Homo sapiens): relations recorded in Comparative Toxicogenomics Database
This database curates links between chemicals and genes. Its gene-to-gene pairs are inferred by rule, often only because both genes are linked to the same chemical, so the cited papers may not show a direct effect.

NME3 has its expression controlled by INS [PMID 28628672]; PPARA [PMID 19710929]; TGFB1 [PMID 30165855].
NME3 has its state changed by OGA.
NME3 is affected by (+)-catechin [PMID 24763279]; 17beta-estradiol [PMID 23373633, 30165855, 32622090]; 2-naphthylamine [PMID 18247414]; 3-isobutyl-1-methyl-7H-xanthine [PMID 28628672]; Bisphenol B [PMID 34186270]; Nicotine [PMID 18247414]; aflatoxin B1 [PMID 30157460]; aristolochic acid A [PMID 33212167]; benzo[a]pyrene [PMID 18247414, 27901495]; bisphenol F [PMID 28628672]; carbamazepine [PMID 25979313]; cisplatin [PMID 27392435]; cyclosporin A [PMID 19770486, 20106945]; dexamethasone [PMID 28628672]; disodium selenite [PMID 18175754]; doxorubicin [PMID 29803840]; enzyme inhibitor [PMID 23301498]; ethyl methanesulfonate [PMID 23649840]; formaldehyde [PMID 23649840]; indometacin [PMID 28628672]; methyl methanesulfonate [PMID 23649840]; nickel atom [PMID 25583101]; pirinixic acid [PMID 19710929]; sunitinib [PMID 31533062]; temozolomide [PMID 31758290].
NME3 is affected by thapsigargin [PMID 22378314, 29453283]; urethane [PMID 28818685]; valproic acid [PMID 17292431, 21427059, 23179753, 25979313, 29154799].